Pathway figure: Proposed decarboxylation pathway for fenclozic acid via M35, M34, M33, and M26, leading to the formation of M8 and thence to M9 via glycine conjugation
Paper: The metabolic fate of fenclozic acid in chimeric mice with a humanized liver. Anja Ekdahl, et al. Arch Toxicol. 2018;92(9):2819-2828. PMC6132692, F3
